# FadP regulon

Organism: Acidovorax avenae subsp. citrulli AAC00-1
Source: RegPrecise 3
Regulator type: Transcription factor
Size: 12 genes in 5 operons
Method: comparative genomics reconstruction; positions are relative to the first gene's start codon

Regulated operons:
Operon etfB-etfA-acdH2-Aave_2171
  Site: AAGCACGATCGTTCTT at -142 (score 5.3)
  etfB (Aave_2168): Electron transfer flavoprotein, beta subunit
  etfA (Aave_2169): Electron transfer flavoprotein, alpha subunit
  acdH2 (Aave_2170): Acyl-CoA dehydrogenase (EC 1.3.99.3)
  Aave_2171: Dioxygenases related to 2-nitropropane dioxygenase
Operon Aave_0441
  Site: AAGAACGATCGTGCTT at -31 (score 5.3)
  Aave_0441: FIG026291: Hypothetical periplasmic protein
Operon etfD
  Site: AAGAACGATCGTTCGT at -121 (score 5.4)
  etfD (Aave_3139): Electron transfer flavoprotein-ubiquinone oxidoreductase (EC 1.5.5.1)
Operon acdQ-acdP
  Site: AAGCACGACCGTGCTA at -66 (score 5.3)
  acdQ (Aave_3439): Acyl-CoA dehydrogenase, long-chain specific, mitochondrial precursor (EC 1.3.99.13)
  acdP (Aave_3440): Acyl-CoA dehydrogenase family protein
Operon fadB-fadA-Aave_2878-acdH3
  Site: AAGCACGACCGTTCTT at -41 (score 5.3)
  fadB (Aave_2880): Enoyl-CoA hydratase (EC 4.2.1.17) / Delta(3)-cis-delta(2)-trans-enoyl-CoA isomerase (EC 5.3.3.8) / 3-hydroxyacyl-CoA dehydrogenase (EC 1.1.1.35) / 3-hydroxybutyryl-CoA epimerase (EC 5.1.2.3)
  fadA (Aave_2879): 3-ketoacyl-CoA thiolase (EC 2.3.1.16)
  Aave_2878: Phenylacetic acid degradation protein paaI
  acdH3 (Aave_2877): Acyl-CoA dehydrogenase (EC 1.3.99.3)

Biological process: Fatty acid degradation
Regulator family: TetR
Regulator locus tag: Aave_4090
Regulog: FadP - Comamonadaceae
